Unraveling Tempeh through omics: a scoping review of fermentation pathways and functional health benefits
Unraveling Tempeh through omics: a scoping review of fermentation pathways and functional health benefits. Vira Putri Yarlina, et al. NPJ Sci Food. 2026;10(NA). PMC13066425, F2

Pathway of Isoflavones Metabolite of Tempe

Text mining of the figure suggests these Homo sapiens genes: DHCR24-DT, PIK3CA, PIK3CB, PIK3CD, PIK3CG, PIK3R3, PIK3R4, PIK3R5, PIK3R6, PIK3R1, PIK3R2, VEGFA, VEGFB, VEGFC, VEGFD, PGF, KDR, FLT1, FLT4, AKT1, AKT2, AKT3, MTOR, EFS
